# GNBP1, Gram-negative bacteria binding protein 1 (Drosophila melanogaster)

Lipid-related gene in the LIPID MAPS Proteome Database (LMP008964). Gene ID 40034. UniProt Q9NHB0.

Synonyms: CG6895; DGNBP-1; DGNBP1; Dmel\CG6895; GNBP; GNBP 1; GNBP-1
Map Location: 75D6-75D6
GO function: hydrolase activity, hydrolyzing O-glycosyl compounds (IEA)
GO process: carbohydrate metabolic process (IEA)
Domains: Concanavalin A-like lectin/glucanase domain; Glycoside hydrolase, family 16